Working model of potential mechanisms of DA receptor signaling and sites of action of the different pharmacological agents used in this study
Lithium antagonizes dopamine-dependent behaviors mediated by an AKT/glycogen synthase kinase 3 signaling cascade. Jean-Martin Beaulieu, et al. Proc Natl Acad Sci U S A. 2004 Apr 6;101(14):5099-5104. PMC387380, Fig. 6

Working model of potential mechanisms of DA receptor signaling and sites of action of the different pharmacological agents used in this study. In red, regulation of the Akt/GSK-3 pathway by DA. Elevated DA tones lead to activation of GSK-3 through a signaling cascade involving D2-class receptors and the inactivation of Akt caused by a reduction of its phosphorylation on Thr-308. This reduction in Akt activity results in a reduced phosphorylation/increased activation of GSK-3α and GSK-3β that, in turn, regulate DA-associated behaviors. Note that, in contrast to DARPP-32, the phosphorylation of Akt and GSK-3 was not affected by cAMP. Dashed lines indicate the effect of different drugs on this signaling cascade. D1R, DA D1 receptor; D2R, DA D2 receptor; AC, adenylyl cyclase.
